# Peroxisomal acyl-coenzyme A thioester hydrolase 1 (TES1, YJR019C, UniProt P41903); also called Peroxisomal long-chain acyl-CoA thioesterase 1

Organism: Saccharomyces cerevisiae S288C
EC: 3.1.2.2
Location: Peroxisome
General function: Involved in acyl-CoA thioesterase activity
Specific function: Acyl-CoA thioesterases are a group of enzymes that catalyze the hydrolysis of acyl-CoAs to the free fatty acid and coenzyme A (CoASH), providing the potential to regulate intracellular levels of acyl-CoAs, free fatty acids and CoASH

## Reactions
stearoyl-CoA + water => hydron + Coenzyme A + stearic acid
decanoyl-CoA + water => capric acid + hydron + Coenzyme A
water + lauroyl-CoA => lauric acid + hydron + Coenzyme A
water + Tetracosanoyl-CoA => lignoceric acid + hydron + Coenzyme A
Palmityl-CoA + water => hydron + Coenzyme A + Palmitic acid
water + Tetradecanoyl-CoA => myristic acid + hydron + Coenzyme A

## Pathways
Biosynthesis of unsaturated fatty acids (PW002403); Biosynthesis of unsaturated fatty acids (ec01040)

## Metabolites
Coenzyme A; Palmitic acid; Palmityl-CoA; palmitoyl-CoA; myristoyl-CoA; lauroyl-CoA; octanoyl-CoA; decanoyl-CoA; stearoyl-CoA; Caprylic acid; capric acid; lauric acid; myristic acid; stearic acid; lignoceric acid; hydron; water; Tetracosanoyl-CoA

## Gene Ontology
Function: hydrolase activity; hydrolase activity, acting on ester bonds; thiolester hydrolase activity; CoA hydrolase activity; acyl-CoA thioesterase activity; catalytic activity
Process: cellular metabolic process; cofactor metabolic process; coenzyme metabolic process; acyl-CoA metabolic process; metabolic process

## References
PMID 10092594, PMID 8641269